MNXR191906: RXN-8488.c

Reaction: L-dehydroascorbic acid + Dopaxanthin + H2O = H(+) + L-ascorbate + O2 + Portulacaxanthin II
Mass and charge balanced.
EC numbers: 1.14.18.-

The same reaction in each source database:
- ModelSEED rxn24959 (RXN-8488.c): O2 + L-Ascorbate + H+ + Portulacaxanthin II = H2O + Dehydroascorbate + Dopaxanthin
